Text mining of the figure suggests these Homo sapiens genes: CDH1, ATF4, MYH10, CTNNB1, NFKB2, MAPK10, MAPK12, PARVA, CCND1, RICTOR, VIM, RAC3, RHOU, MAPK1, MYC, TNFRSF1A, PPP2R2A, ACTB, FLNB, ITGB1, CREB5, NCK2, MYO10, FBLIM1, MYH9, FOS, KRT18, LEF1, MYL9, PIK3R4, ACTN1, DSP, ITGB6, RND3, PIK3R1, ITGB8, ACTN4, PTK2, PIK3R2, MYL6, CFL1, VEGFC, RHOT2

Caption: Integrin-linked kinase (ILK) signaling pathway network. Genes included are from the IPA canonical pathway, and all of them are in differentially accessible regions (DARs) in weaning. Red edges represent significant co-expressed genes (>0.8) using RNA-seq data. The ITGB1 was selected as the hub gene for the network.
Paper: Characterization of Accessible Chromatin Regions in Cattle Rumen Epithelial Tissue during Weaning. Clarissa Boschiero, et al. Genes (Basel). 2022 Mar;13(3):535. PMC8949786, F6
Pathway figure: Characterization of Accessible Chromatin Regions in Cattle Rumen Epithelial Tissue during Weaning
